Pathway figure: Putative BK-BKAP interactions derived from the BK interactome in mouse cochlea
Paper: A Protein Interaction Network for the Large Conductance Ca2+-activated K+ Channel in the Mouse Cochlea. Thandavarayan Kathiresan, et al. Mol Cell Proteomics. 2009 Aug;8(8):1972-1987. PMC2722780, F8
Text mining of the figure suggests these Homo sapiens genes: LIN7C, AN, GAPDH, BAD, SET
Text mining of the figure suggests these Mus musculus genes: Lin7c, Gapdh, Bad, Set

Caption: Putative BK-BKAP interactions derived from the BK interactome in mouse cochlea. A, 1), putative primary BKAPs at the membrane include calmodulin, GSTμ, 14-3-3, ApoA1, γ-actin, Lin7c, annexin V, cofilin. BK channels are known to have a functional link to RyR () and, thus, possibly to intracellular stores. This link may occur via CaM or GSTμ. Another putative link is through annexin, which is known to regulate intracellular Ca2+ stores (–) and also binds to ApoA1 (). ApoA1 alters the functional characteristics of BK. A, 2) Lin7, a primary BKAP, potentially interacts with BK as part of the Lin7·β-catenin complex. A BK link to Ca2+ channels in presynaptic sites may occur via the Lin7·Lin2 complex because Lin2 is known to interact with Ca2+ channels (). A, 3) The cytoskeletal protein γ-actin and cofilin, a protein involved in disassembly of actin, are BKAPs that may link BK to the cytoskeleton. Thus, the link between BK and γ-actin may be disrupted in DFNA20/26, a mutation of γ-actin that causes deafness in humans. Protein 40 kDa and calreticulin are part of this matrix as determined from the interactome. A, 4) BKAPs associated with BKmito may play a role in regulating intracellular Ca2+ in mitochondria, thus influencing apoptosis and phosphorylation. This premise is based on the interaction with cytochrome C, ATP synthase, and GAPDH, which regulate mitochondrial Ca2+. BKα interactions with antioxidants such as SOD, GSTμ, and glutathione peroxidase (GluPOD) may be involved in mediating hair cell apoptosis initiated by the activation of ROS that can cause NIHL. The BKAP, cytochrome C, is shown in relation to BAD and Caspase-9, which are part of the hair cell apoptosis pathway (). In addition, our data suggest HSP60 as a part of this pathway because it regulates BK expression inversely. A, 5) While the ER is another source for Ca2+, here BKAPs such as GRP78 and calreticulin regulate the folding and assembly of BK. B, NMDAR is a binary partner of BK, forming a major hub in the BK interactome. There is a functional relationship to BK as NMDARs are known to provide an extracellular source for Ca2+ that activates BK. BKAPs common to both BKα and NMDAR include the structural and signaling proteins, neurofilament, and 14-3-3, respectively, and the Ca2+-binding proteins, calbindin, and calmodulin.
